L-tryptophan biosynthesis in Thermotoga petrophila (strain ATCC BAA-488 / DSM 13995 / JCM 10881 / RKU-1)

Class: Amino-acid biosynthesis

Sub-pathway: L-tryptophan from chorismate
Step 3 of 5: N-(5'-phosphoribosyl)anthranilate isomerase, gene trpF (Tpet_0786), UniProt A5IKT2, EC 5.3.1.24
  N-(5-phospho-beta-D-ribosyl)anthranilate = 1-(2-carboxyphenylamino)-1-deoxy-D-ribulose 5-phosphate [RHEA:21540]
  Evidence for the pathway: by sequence model
Step 5 of 5: Tryptophan synthase alpha chain, gene trpA (Tpet_0788), UniProt A5IKT4, EC 4.2.1.20
  (1S,2R)-1-C-(indol-3-yl)glycerol 3-phosphate + L-serine = D-glyceraldehyde 3-phosphate + L-tryptophan + H2O [RHEA:10532]
  Evidence for the pathway: by sequence model
